EC 2.3.1.160: vinorine synthase (BRENDA)
Reaction: acetyl-CoA + 16-epivellosimine = CoA + vinorine
Class: Transferases > Acyltransferases > Transferring groups other than aminoacyl groups
Synonyms: More, vinorine synthase, VS
KEGG pathways: Biosynthesis of secondary metabolites; Indole alkaloid biosynthesis
MetaCyc pathways: ajmaline and sarpagine biosynthesis

Protein:
- Rauvolfia serpentina [Pfitzner 1986, Pfitzner 1983, Stoeckigt 2007]
- hybrid; Rauvolfia serpentina x Rhazya stricta [Gerasimenko 2004]
- ACT (Q70PR7); Rauvolfia serpentina [Ma 2005]
- ACT (Q70PR7) (hybrid); Rauvolfia serpentina x Rhazya stricta [Bayer 2004]

Reaction and mechanism:
- acetyl-CoA + 16-epivellosimine = CoA + vinorine (His160 and Asp164 are catalytic site residues of the non-triad motif HxxxD); Rauvolfia serpentina x Rhazya stricta [Bayer 2004]
- acetyl-CoA + 16-epivellosimine = CoA + vinorine (His160 of the HxxxD motif functions as a general base in catalysis, located at the center of the reaction channel at the interface of both domains and is accessible from both sides); Rauvolfia serpentina [Ma 2005]

Natural substrates and products:
- acetyl-CoA + 16-epivellosimine -> CoA + vinorine; Rauvolfia serpentina [Pfitzner 1986, Pfitzner 1983]
- acetyl-CoA + 16-epivellosimine -> CoA + vinorine (the enzyme is involved in a crucial step of antiarrhythmic drug ajmaline biosynthesis, pathway overview); Rauvolfia serpentina x Rhazya stricta [Gerasimenko 2004]
- acetyl-CoA + 16-epivellosimine <=> CoA + vinorine (the enzyme is involved in a crucial step of antiarrhythmic drug ajmaline biosynthesis, pathway overview); Rauvolfia serpentina x Rhazya stricta, Rauvolfia serpentina [Bayer 2004, Ma 2005]

Substrates and products:
- no activity with polyneuridine, vomilenine, 17-O-acetyl-norajmaline, and N-methylgardneral; Rauvolfia serpentina x Rhazya stricta [Bayer 2004]
- the acetylation is important for stabilization of the immediate indolenine 17-deacetyl-vinorine, which would otherwise be spontaneously re-transformed; Rauvolfia serpentina x Rhazya stricta [Gerasimenko 2004]
- 11-methoxy-16-epivellosimine + acetyl-CoA -> CoA + 11-methoxy-vinorine; Rauvolfia serpentina [Pfitzner 1986]
- 16-epi-vellosimine + acetyl-CoA -> vinorine + CoA (VS responsible for generation of the basic carbon skeleton of the target compound ajmaline, His160 and Asp164 are the most important amino acids for the catalytic process, His-X-X-X-Asp sequence together with Asp-Phe-Gly-Trp-Gly are highly conserved motifs in acyltransferases); Rauvolfia serpentina [Stoeckigt 2007]
- acetyl-CoA + 16-epivellosimine <=> CoA + vinorine; Rauvolfia serpentina [Ma 2005]
- acetyl-CoA + 16-epivellosimine <=> CoA + vinorine (substrate specificity in both reaction directions, the reverse reaction is preferred); Rauvolfia serpentina x Rhazya stricta [Bayer 2004]
- acetyl-CoA + 16-epivellosimine <=> CoA + vinorine (the forward reaction is preferred); Rauvolfia serpentina x Rhazya stricta [Gerasimenko 2004]
- acetyl-CoA + gardneral <=> CoA + 11-methoxyvinorine (i.e. 11-methoxy-16-epivellosimine, sarpagan-type alkaloid; product: ajmalin-type alkaloid); Rauvolfia serpentina x Rhazya stricta [Bayer 2004]
- acetyl-CoA + gardneral <=> CoA + 11-methoxyvinorine (sarpagan-type alkaloid, the forward reaction is preferred; product: ajmalin-type alkaloid); Rauvolfia serpentina x Rhazya stricta [Gerasimenko 2004]

Inhibitors (-):
- 4-(2-aminoethyl)-benzenesulfonyl fluoride (selective Ser modifying reagent, complete inhibition); Rauvolfia serpentina x Rhazya stricta [Bayer 2004]
- diethyldicarbonate (complete inhibition); Rauvolfia serpentina x Rhazya stricta [Bayer 2004]
- Hg2+ (complete inhibition); Rauvolfia serpentina x Rhazya stricta [Bayer 2004]
- N-(N-(L-3-trans-carboxirane-2-carbonyl)-L-leucyl)-agmatine (i.e. E64, selective Cys modifying reagent, 50% inhibition); Rauvolfia serpentina x Rhazya stricta [Bayer 2004]
- N-tosyl-L-phenylalanine chloromethylketone (complete inhibition); Rauvolfia serpentina x Rhazya stricta [Bayer 2004]
- Nalpha-p-tosyl-L-lysine chloromethylketone (50% inhibition); Rauvolfia serpentina x Rhazya stricta [Bayer 2004]
- PMSF (58% inhibition); Rauvolfia serpentina x Rhazya stricta [Bayer 2004]

KM:
- 0.0011 mM for gardneral (pH 7.0, 30°C, recombinant mutant C149A); Rauvolfia serpentina x Rhazya stricta [Bayer 2004]
- 0.0026 mM for gardneral (pH 7.0, 30°C, recombinant mutant N293A); Rauvolfia serpentina x Rhazya stricta [Bayer 2004]
- 0.0047 mM for gardneral (pH 7.0, 30°C, recombinant mutant S29A); Rauvolfia serpentina x Rhazya stricta [Bayer 2004]
- 0.0075 mM for gardneral (pH 7.0, 30°C); Rauvolfia serpentina x Rhazya stricta [Gerasimenko 2004]
- 0.0075 mM for gardneral (pH 7.0, 30°C, recombinant wild-type enzyme); Rauvolfia serpentina x Rhazya stricta [Bayer 2004]
- 0.01 mM for vinorine (pH 7.0, 30°C, recombinant wild-type enzyme); Rauvolfia serpentina x Rhazya stricta [Bayer 2004]
- 0.0194 mM for 16-epivellosimine; Rauvolfia serpentina [Pfitzner 1986]
- 0.021 mM for gardneral (pH 7.0, 30°C, recombinant mutant S413A); Rauvolfia serpentina x Rhazya stricta [Bayer 2004]
- 0.027 mM for gardneral (pH 7.0, 30°C, recombinant mutant C89A); Rauvolfia serpentina x Rhazya stricta [Bayer 2004]
- 0.039 mM for 11-methoxy-16-epivellosimine; Rauvolfia serpentina [Pfitzner 1986]
- 0.057 mM for acetyl-CoA (pH 7.0, 30°C); Rauvolfia serpentina x Rhazya stricta [Gerasimenko 2004]
- 0.057 mM for acetyl-CoA (pH 7.0, 30°C, recombinant wild-type enzyme); Rauvolfia serpentina x Rhazya stricta [Bayer 2004]
- 0.063 mM for CoA (pH 7.0, 30°C, recombinant wild-type enzyme); Rauvolfia serpentina x Rhazya stricta [Bayer 2004]
- 0.064 mM for acetyl-CoA; Rauvolfia serpentina [Pfitzner 1986]

kcat:
- 0.008 s-1 for gardneral (pH 7.0, 30°C, recombinant mutant C149A); Rauvolfia serpentina x Rhazya stricta [Bayer 2004]
- 0.018 s-1 for gardneral (pH 7.0, 30°C, recombinant mutant S29A); Rauvolfia serpentina x Rhazya stricta [Bayer 2004]
- 0.043 s-1 for gardneral (pH 7.0, 30°C, recombinant mutant N293A); Rauvolfia serpentina x Rhazya stricta [Bayer 2004]
- 0.065-0.103 s-1 for gardneral (pH 7.0, 30°C, recombinant wild-type enzyme); Rauvolfia serpentina x Rhazya stricta [Bayer 2004]
- 0.068 s-1 for gardneral (pH 7.0, 30°C, recombinant mutant C89A); Rauvolfia serpentina x Rhazya stricta [Bayer 2004]
- 0.085 s-1 for gardneral (pH 7.0, 30°C, recombinant mutant S413A); Rauvolfia serpentina x Rhazya stricta [Bayer 2004]
- 0.735 s-1 for vinorine (pH 7.0, 30°C, recombinant wild-type enzyme); Rauvolfia serpentina x Rhazya stricta [Bayer 2004]

Specific activity:
- 2.4 µmol/min/mg (nkat/mg); Rauvolfia serpentina [Pfitzner 1986]
- 99.1 µmol/min/mg (purified enzyme); Rauvolfia serpentina x Rhazya stricta [Gerasimenko 2004]

Source tissue:
- cell suspension culture (hybrid of Rauvolfia serpentina and Rhazya stricta); Rauvolfia serpentina x Rhazya stricta [Gerasimenko 2004]

Variants:
- C149A (site-directed mutagenesis, 10% of wild-type activity); Rauvolfia serpentina x Rhazya stricta [Bayer 2004]
- C89A (site-directed mutagenesis, activity similar to the wild-type enzyme); Rauvolfia serpentina x Rhazya stricta [Bayer 2004]
- D164A (reduction in enzyme activity); Rauvolfia serpentina [Stoeckigt 2007]
- D164A (site-directed mutagenesis, inactive mutant); Rauvolfia serpentina x Rhazya stricta [Bayer 2004]
- D32A (reduction in enzyme activity); Rauvolfia serpentina [Stoeckigt 2007]
- D32A (site-directed mutagenesis, 14% of wild-type activity); Rauvolfia serpentina x Rhazya stricta [Bayer 2004]
- D360A (site-directed mutagenesis, activity similar to the wild-type enzyme); Rauvolfia serpentina x Rhazya stricta [Bayer 2004]
- D362A (reduction in enzyme activity); Rauvolfia serpentina [Stoeckigt 2007]
- D362A (site-directed mutagenesis, 35% of wild-type activity); Rauvolfia serpentina x Rhazya stricta [Bayer 2004]
- H160A (reduction in enzyme activity); Rauvolfia serpentina [Stoeckigt 2007]
- H160A (site-directed mutagenesis, inactive mutant); Rauvolfia serpentina x Rhazya stricta [Bayer 2004]
- N293A (site-directed mutagenesis, 68% of wild-type activity); Rauvolfia serpentina x Rhazya stricta [Bayer 2004]
- S16A (site-directed mutagenesis, 71% of wild-type activity); Rauvolfia serpentina x Rhazya stricta [Bayer 2004]
- S243A (site-directed mutagenesis, 17% of wild-type activity); Rauvolfia serpentina x Rhazya stricta [Bayer 2004]
- S29A (reduction in enzyme activity); Rauvolfia serpentina [Stoeckigt 2007]
- S29A (site-directed mutagenesis, 25% of wild-type activity); Rauvolfia serpentina x Rhazya stricta [Bayer 2004]
- S413A (site-directed mutagenesis, activity similar to the wild-type enzyme); Rauvolfia serpentina x Rhazya stricta [Bayer 2004]
- S68A (site-directed mutagenesis, activity similar to the wild-type enzyme); Rauvolfia serpentina x Rhazya stricta [Bayer 2004]

Subunits:
- monomer (1 * 50000, about, SDS-PAGE); Rauvolfia serpentina x Rhazya stricta [Gerasimenko 2004]
- monomer (1 x * 46800, wild-type untagged enzyme); Rauvolfia serpentina x Rhazya stricta [Bayer 2004]
- monomer (two-domain structure); Rauvolfia serpentina [Ma 2005]

Molecular weight:
- 31000 Da (gel filtration); Rauvolfia serpentina [Pfitzner 1986]
- 42000 Da (about, gel filtration); Rauvolfia serpentina x Rhazya stricta [Gerasimenko 2004]
- 46800 Da (1 x * 46800, wild-type untagged enzyme); Rauvolfia serpentina x Rhazya stricta [Bayer 2004]
- 50000 Da (1 * 50000, about, SDS-PAGE); Rauvolfia serpentina x Rhazya stricta [Gerasimenko 2004]

pH optimum:
- 7 (assay at); Rauvolfia serpentina x Rhazya stricta [Gerasimenko 2004]
- 7.8; Rauvolfia serpentina x Rhazya stricta [Bayer 2004]
- 8.5; Rauvolfia serpentina [Pfitzner 1986, Pfitzner 1983]

Temperature optimum:
- 30 °C (assay at); Rauvolfia serpentina x Rhazya stricta [Gerasimenko 2004]
- 35 °C; Rauvolfia serpentina, Rauvolfia serpentina x Rhazya stricta [Pfitzner 1986, Bayer 2004]

Temperature range:
- 5-10 °C; Rauvolfia serpentina [Pfitzner 1986]

pI:
- 5 (sequence calculation); Rauvolfia serpentina x Rhazya stricta [Bayer 2004]

Crystal structure:
- purified detagged recombinant wild-type or selenomethionine-labeled enzyme, hanging drop vapour diffusion method, 32°C, 2-3 mg/ml protein in 20 mM Tris-HCl, pH 7.5, 10 mM 2-mercaptoethanol, 1 mM EDTA, 0.5 mM acetyl-CoA, with reservoir solution containing 0.1 M Tris-HCl, pH 8.7, 2 M ammonium sulfate, 2% PEG 400, cryoprotection by 20-25% glycerol, X-ray diffraction structure determination anad analysis at 2.6 A resolution, modeling of CoA binding; Rauvolfia serpentina [Ma 2005]
- using the hanging-drop vapour-diffusion method; Rauvolfia serpentina [Stoeckigt 2007]

Cloning:
- DNA sequence determination and analysis, functional overexpression of N-terminally His-tagged wild-type and mutant enzymes in Escherichia coli; Rauvolfia serpentina x Rhazya stricta [Bayer 2004]
- expression in Escherichia coli; Rauvolfia serpentina [Stoeckigt 2007]
- overexpression of N-terminally His-tagged enzyme in Escherichia coli; Rauvolfia serpentina [Ma 2005]

Purification:
- 991fold from cell suspension culture by anion exchange, hydrophobic interaction, and hydroxyapatite chromatography, and gel filtration; Rauvolfia serpentina x Rhazya stricta [Gerasimenko 2004]
- of the recombinant protein by his-tag affinity column chromatography; Rauvolfia serpentina [Stoeckigt 2007]
- recombinant N-terminally His-tagged wild-type and mutant enzymes from Escherichia coli to homogeneity; Rauvolfia serpentina x Rhazya stricta [Bayer 2004]
- recombinant soluble N-terminally His-tagged enzyme from Escherichia coli by nickel affinity chromatography and gel filtration; Rauvolfia serpentina [Ma 2005]

Names used:
- enzyme belongs to the BAHD acetyltransferase super family; Rauvolfia serpentina x Rhazya stricta [Bayer 2004]
- enzyme belongs to the BAHD enzyme super family; Rauvolfia serpentina [Ma 2005]
- enzyme probably belongs to the BAHD enzyme super family; Rauvolfia serpentina x Rhazya stricta [Gerasimenko 2004]
- vinorine synthase; Rauvolfia serpentina x Rhazya stricta, Rauvolfia serpentina [Gerasimenko 2004, Bayer 2004, Ma 2005]
- vinorine synthase (a member of the BAHD enzyme super-family, benzylalcohol acetyl-, anthocyanin-O-hydroxy-cinnamoyl-, anthranilate-N-hydroxy-cinnamoyl-benzoyl- and deacetylvindoline acetyl transferase, involved in synthesis of ajmaline); Rauvolfia serpentina [Stoeckigt 2007]
- VS; Rauvolfia serpentina x Rhazya stricta, Rauvolfia serpentina [Gerasimenko 2004, Bayer 2004, Ma 2005, Stoeckigt 2007]

References:
[Pfitzner 1986] Pfitzner, A.; Polz, L.; Stöckligt, J. Properties of vinorine synthase the Rauwolfia enzyme involved in the formation of the ajmaline skeleton (1986), Z. Naturforsch. C, 41, 103-114.
[Pfitzner 1983] Pfitzner, A.; Stoeckigt, J. Biogenetic link between sarpagine and ajmaline type alkaloids (1983), Tetrahedron Lett., 24, 5197-5200.
[Gerasimenko 2004] Gerasimenko, I.; Ma, X.; Sheludko, Y.; Mentele, R.; Lottspeich, F.; Stockigt, J. Purification and partial amino acid sequences of the enzyme vinorine synthase involved in a crucial step of ajmaline biosynthesis (2004), Bioorg. Med. Chem., 12, 2781-2786.
[Bayer 2004] Bayer, A.; Ma, X.; Stockigt, J. Acetyltransfer in natural product biosynthesis - functional cloning and molecular analysis of vinorine synthase (2004), Bioorg. Med. Chem., 12, 2787-2795.
[Ma 2005] Ma, X.; Koepke, J.; Panjikar, S.; Fritzsch, G.; Stockigt, J. Crystal structure of vinorine synthase, the first representative of the BAHD superfamily (2005), J. Biol. Chem., 280, 13576-13583.
[Stoeckigt 2007] Stoeckigt, J.; Panjikar, S.; Ruppert, M.; Barleben, L.; Ma, X.; Loris, E.; Hill, M. The molecular architecture of major enzymes from ajmaline biosynthetic pathway (2007), Phytochem. Rev., 6, 15-34.